Phytoene biosynthesis in Phycomyces blakesleeanus (strain ATCC 8743b / DSM 1359 / FGSC 10004 / NBRC 33097 / NRRL 1555)

Class: Carotenoid biosynthesis

Sub-pathway: all-trans-phytoene from geranylgeranyl diphosphate
Step 1 of 1: Bifunctional lycopene cyclase/phytoene synthase, gene carRA, UniProt Q9P854, EC 5.5.1.19, 2.5.1.32
  all-trans-lycopene = gamma-carotene [RHEA:32219] PMID:11172012
  gamma-carotene = all-trans-beta-carotene [RHEA:32239] PMID:11172012
  2 (2E,6E,10E)-geranylgeranyl diphosphate => 15-cis-phytoene + 2 diphosphate [RHEA:34475] PMID:11172012
  2 (2E,6E,10E)-geranylgeranyl diphosphate => (1R,2R,3R)-prephytoene diphosphate + diphosphate [RHEA:22296] PMID:11172012
  (1R,2R,3R)-prephytoene diphosphate => 15-cis-phytoene + diphosphate [RHEA:34479] PMID:11172012
  Location: Membrane; Multi-pass membrane protein
  Evidence for the pathway: experimental (PMID:11172012)
